Reaction: Periplasmic O antigen group O:28ab polysaccharide with a very long chain length (100 repeat units) + 99 undecaprenyl diphosphate = 100 Cytoplasmic O antigen group O:28ab repeat unit on undecaprenyl diphosphate carrier
Not balanced or not checked.
Compounds:
- Periplasmic O antigen group O:28ab polysaccharide with a very long chain length (100 repeat units) (MNXM1092309; biggM:OA28ab_VL)
- undecaprenyl diphosphate (MNXM1364680; chebi:53042), C55H92O7P2, charge 0, SMILES CC(C)=CCCC(C)=CCCC(C)=CCCC(C)=CCCC(C)=CCCC(C)=CCCC(C)=CCCC(C)=CCCC(C)=CCCC(C)=CCCC(C)=CCOP(=O)(O)OP(=O)(O)O
- Cytoplasmic O antigen group O:28ab repeat unit on undecaprenyl diphosphate carrier (MNXM1094396; biggM:udcpdpgalnac_b1_3_gal3_b1_4_ribf_qui3nac)

The same reaction in each source database:
- BiGG: 99 Undecaprenyl diphosphate + Periplasmic O antigen group O:28ab polysaccharide with a very long chain length (100 repeat units) = 100 Cytoplasmic O antigen group O:28ab repeat unit on undecaprenyl diphosphate carrier

Names: O-antigen group O:28ab polymerase yielding a very long O antigen chain length (100 repeat units)

Source identifiers: BiGG OA28abPVL
MetaNetX MNXR159883
